Anaerobic glycolytic pathway model of nongrowing yeast, S
Metabolic Control Analysis under Uncertainty: Framework Development and Case Studies. Liqing Wang, et al. Biophys J. 2004 Dec;87(6):3750-3763. PMC1304888, F7

Anaerobic glycolytic pathway model of nongrowing yeast, S. cerevisiae, with glucose as the sole carbon source. Chemical species: Gin, intracellular glucose; G6P, glucose-6-phosphate; F6P, fructose-6-phosphate; FdP, fructose 1,6-diphosphate; GAP, glyceraldehydes-3-phosphate; DHAP, dihydroxy acetone phosphate; BPG, bisphosphoglycerate; 3PG, 3-phosphoglycerate; 2PG, 2-phosphoglycerate; PEP, phosphoenolpyruvate; PYR, pyruvate; AcAld, acetaldehyde; ETOH, ethanol; ATP, adenosine triphosphate; ADP, adenosine diphosphate; AMP, adenosine monophosphate; NAD and NADH, nicotinamide adenine dinucleotide. Pathway steps and enzymes (in bold): trans, glucose cross-membrane transport; HK, hexokinase; PGI, phosphoglucose isomerase; PFK, phosphofructokinase; ALD, fructose 1,6-diphosphate aldolase; TPI, triose phosphate isomerase; GAPDH, glyceraldehydes-3-phosphate dehydrogenase; PGK, phosphoglycerate kinase; PGM, phosphoglycerate mutase; ENO, enolase; PYK, pyruvate kinase; PDC, pyruvate decarboxylase; ADH, alcohol dehydrogenase; ATPase, net ATP consumption; and AK, adenylate kinase.
